A compound

Properties:
Formula: C10H13N5O3
Exact mass: 251.1018
Mol weight: 251.24

Reactions:
dAMP + H2O <=> this compound + Orthophosphate (R02088, EC 3.1.3.5, 3.1.3.89)
ATP + this compound <=> ADP + dAMP (R02089, EC 2.7.1.145, 2.7.1.76)
this compound + H2O <=> Deoxyinosine + Ammonia (R02556, EC 3.5.4.4)
this compound + Orthophosphate <=> Adenine + 2-Deoxy-D-ribose 1-phosphate (R02557, EC 2.4.2.1)

Pathways:
Purine metabolism (map00230)
Metabolic pathways (map01100)
Nucleotide metabolism (map01232)
ABC transporters (map02010)

Classification:
Compounds with biological roles > Nucleic acids > Nucleosides > Deoxyribonucleosides

Name of this compound: Deoxyadenosine
KEGG compound C00559
Also called: 2'-Deoxyadenosine

Cross-references:
CAS: 958-09-8
PubChem: 3839
ChEBI: 17256
KNApSAcK: C00019281
PDB-CCD: 3D1[PDBj]
J-GLOBAL: J80.042B
